Diethylstilbestrol
Microtus ochrogaster, Comparative Toxicogenomics Database, MeSH D004054

Diethylstilbestrol results in decreased expression of protein:
- TH (PMID 16329116)
